Automatic matches of the figure's words to Homo sapiens gene names (unchecked): TLR4, CD36, NLRP3, DNMT3A, DNMT3B, NEK7, C3

Caption: Canonical and Non-Canonical Activation and Regulation of the NLRP3 Inflammasome in Alzheimer’s Disease Aggregated amyloid-beta (Aβ) peptides interact with microglial pattern recognition receptors including TLR4, CD36, and RAGE, activating the NF-κB signaling pathway. This transcriptionally primes the microglial nucleus to express NLRP3, pro-IL-1β, and pro-IL-18 (Signal 1). Concurrent cellular stress signals such as potassium efflux, lysosomal rupture, or mitochondrial dysfunction initiate NLRP3 inflammasome assembly (Signal 2), involving NLRP3, ASC, NEK7, and caspase-1. This leads to the cleavage and release of mature IL-1β and IL-18. These cytokines contribute to synaptic dysfunction, tau pathology, and neuronal degeneration, while also inducing reactive A1 astrocytes that produce complement C3 and maintain a pro-inflammatory environment. In the non-canonical pathway, intracellular stimuli upregulate IFNβ, which primes the expression of caspase-11 through type I interferon signaling. Caspase-11 cleaves gasdermin D, forming membrane pores that cause potassium efflux, a potent trigger for canonical NLRP3 activation. Epigenetic regulation of NLRP3 includes DNA methylation via DNMT3a/3b, histone modifications such as H3K27me3 and H3ac, and microRNAs including miR-223 and miR-146a, all of which modulate microglial inflammasome activity. Together, these pathways drive chronic neuroinflammation in Alzheimer’s disease. Created in BioRender. Singh, D. (2025) https://BioRender.com/1qxnrxd
Paper: Neuroimmune Dysregulation and AI-Driven Therapeutic Strategies in Alzheimer’s Disease. Shampa Ghosh, et al. Cell Mol Neurobiol. 2026 Dec;46(NA). PMC12816493, F2
Pathway figure: Neuroimmune Dysregulation and AI-Driven Therapeutic Strategies in Alzheimer’s Disease
